Pathway figure: Balance between muscle hypertrophy and atrophy depends on whether protein synthesis is more active than degradation or vice versa
Paper: Muscle wasting in chronic kidney disease: the role of the ubiquitin proteasome system and its clinical impact. Vik R. Rajan, et al. Pediatr Nephrol. 2008;23(4):527-535. PMC2259254, F2
Text mining of the figure suggests these Homo sapiens genes: IGF1, MTOR, GSK3B

Caption: The balance between muscle hypertrophy and atrophy depends on whether protein synthesis is more active than degradation or vice versa. In protein synthesis, insulin-like growth factor (IGF)-1 and insulin signaling leads to increased phosphatidylinositol 3-kinase (PI3K), which promotes Akt phosphorylation (Akt-P). Akt-P promotes phosphorylation of GSK1 and mTOR/S6 kinases, leading to increased protein synthesis. Akt-P also phosphorylates the forkhead (FoxO) transcription factor, preventing it from entering the nucleus to promote expression of atrogin-1, MuRF-1, and other atrogenes, thereby blocking protein degradation. In protein degradation, the opposite pathway happens, but additionally, decreased Akt-P leads to increased caspase-3 activity, further promoting degradation. In inflammation, it is thought that tumor necrosis factor (TNF)-α and other inflammatory cytokines phosphorylate the inhibitor of nuclear factor (NF)-κB (IκB), to free NF-B to enter the nucleus and promote MuRF-1 expression, and ultimately, muscle protein degradation. (Reproduced with permission from [])
